Organism: Homo sapiens
Source: GPCRdb, subfamily

Members (4):
- ADGRL1, ADGRL2, ADGRL3, ADGRL4

Category: ADGRL